MNXR193518: reaction in the MetaNetX namespace

Reaction: UDP + beta-D-GlcNAc-(1->3)-beta-D-Gal-(1->3)-alpha-D-GalNAc-(1->3)-alpha-D-GlcNAc-PP-undecaprenol + H(+) = UDP-N-acetyl-alpha-D-glucosamine + beta-D-Gal-(1->3)-alpha-D-GalNAc-(1->3)-alpha-D-GlcNAc-PP-Und
Mass and charge balanced.
Compounds:
- UDP (MNXM1102128; chebi:58223), C9H11N2O12P2, charge -3, SMILES O=C1C=CN([C@@H]2O[C@H](COP(=O)([O-])OP(=O)([O-])[O-])[C@@H](O)[C@H]2O)C(=O)N1
- beta-D-GlcNAc-(1->3)-beta-D-Gal-(1->3)-alpha-D-GalNAc-(1->3)-alpha-D-GlcNAc-PP-undecaprenol (MNXM1132564; metacycM:CPD-23830), C85H139N3O27P2, charge -2, SMILES CC(=O)N[C@H]1[C@H](O[C@H]2[C@@H](O)[C@@H](CO)O[C@@H](O[C@H]3[C@@H](O)[C@@H](CO)O[C@H](O[C@H]4[C@H](O)[C@@H](CO)O[C@@H](OP(=O)([O-])OP(=O)([O-])OC/C=C(/C)CC/C=C(/C)CC/C=C(/C)CC/C=C(/C)CC/C=C(/C)CC/C=C(/C)CC/C=C(/C)CC/C=C(/C)CC/C=C(/C)CC/C=C(/C)CCC=C(C)C)[C@@H]4NC(C)=O)[C@@H]3NC(C)=O)[C@@H]2O)O[C@H](CO)[C@@H](O)[C@@H]1O
- H(+) (MNXM1; mnx:PROTON), H, charge 1, SMILES [H+]
- UDP-N-acetyl-alpha-D-glucosamine (MNXM1104529; chebi:57705), C17H25N3O17P2, charge -2, SMILES CC(=O)N[C@H]1[C@@H](OP(=O)([O-])OP(=O)([O-])OC[C@H]2O[C@@H](N3C=CC(=O)NC3=O)[C@H](O)[C@@H]2O)O[C@H](CO)[C@@H](O)[C@@H]1O
- beta-D-Gal-(1->3)-alpha-D-GalNAc-(1->3)-alpha-D-GlcNAc-PP-Und (MNXM1132533; metacycM:CPD-23793), C77H126N2O22P2, charge -2, SMILES CC(=O)N[C@H]1[C@@H](O[C@H]2[C@H](O)[C@@H](CO)O[C@H](OP(=O)([O-])OP(=O)([O-])OC/C=C(/C)CC/C=C(/C)CC/C=C(/C)CC/C=C(/C)CC/C=C(/C)CC/C=C(/C)CC/C=C(/C)CC/C=C(/C)CC/C=C(/C)CC/C=C(/C)CCC=C(C)C)[C@@H]2NC(C)=O)O[C@H](CO)[C@H](O)[C@@H]1O[C@@H]1O[C@H](CO)[C@H](O)[C@H](O)[C@H]1O
EC numbers: 2.4.1

The same reaction in each source database:
- MetaCyc RXN-21908: UDP-N-acetyl-alpha-D-glucosamine + beta-D-Gal-(1->3)-alpha-D-GalNAc-(1->3)-alpha-D-GlcNAc-PP-Und => UDP + beta-D-GlcNAc-(1->3)-beta-D-Gal-(1->3)-alpha-D-GalNAc-(1->3)-alpha-D-GlcNAc-PP-undecaprenol + H+
